Pentostatin
organism not stated, Comparative Toxicogenomics Database, MeSH D015649

Interactions in context:
- Pentostatin binds to and results in decreased activity of ADA protein (PMID 21138280)
